Organism: Homo sapiens

Receptors in cell-cell communication lists:
NR3C2 (Mineralocorticoid receptor): listed by MEBOCOST, MetaLinksDB; metabolite nuclear receptor; metabolite activation; metabolite binding; score 998; metabolite inhibition
AR (Androgen receptor): listed by MetaLinksDB; metabolite pred_bind; score 404; metabolite binding
ESR1 (Estrogen receptor): listed by MetaLinksDB; metabolite binding; score 358
ESR2 (Estrogen receptor beta): listed by MetaLinksDB; metabolite binding; score 416
ESRRA (Steroid hormone receptor ERR1): listed by MetaLinksDB; metabolite binding; score 417
ESRRB (Steroid hormone receptor ERR2): listed by MetaLinksDB; metabolite binding; score 358
ESRRG (Estrogen-related receptor gamma): listed by MetaLinksDB; metabolite binding; score 358
GPER1 (G protein-coupled estrogen receptor 1): listed by MetaLinksDB; metabolite activation; score 997
NR0B1 (Nuclear receptor subfamily 0 group B member 1): listed by MetaLinksDB; metabolite binding; score 537
NR0B2 (Nuclear receptor subfamily 0 group B member 2): listed by MetaLinksDB; metabolite binding; score 413
NR1H2 (Oxysterols receptor LXR-beta): listed by MetaLinksDB; metabolite binding; score 358
NR1H3 (Oxysterols receptor LXR-alpha): listed by MetaLinksDB; metabolite binding; score 408
NR1H4 (Bile acid receptor): listed by MetaLinksDB; metabolite binding; score 358
NR1I2 (Nuclear receptor subfamily 1 group I member 2): listed by MetaLinksDB; metabolite binding; score 358
NR1I3 (Nuclear receptor subfamily 1 group I member 3): listed by MetaLinksDB; metabolite binding; score 358
NR2C1 (Nuclear receptor subfamily 2 group C member 1): listed by MetaLinksDB; metabolite binding; score 358
NR2C2 (Nuclear receptor subfamily 2 group C member 2): listed by MetaLinksDB; metabolite binding; score 358
NR2E1 (Nuclear receptor subfamily 2 group E member 1): listed by MetaLinksDB; metabolite binding; score 358
NR2F1 (COUP transcription factor 1): listed by MetaLinksDB; metabolite binding; score 464
NR2F2 (COUP transcription factor 2): listed by MetaLinksDB; metabolite binding; score 464
NR2F6 (Nuclear receptor subfamily 2 group F member 6): listed by MetaLinksDB; metabolite binding; score 464
NR3C1 (Glucocorticoid receptor): listed by MetaLinksDB; metabolite activation; metabolite pred_bind; score 981; metabolite binding
NR6A1 (Nuclear receptor subfamily 6 group A member 1): listed by MetaLinksDB; metabolite binding; score 358
PGR (Progesterone receptor): listed by MetaLinksDB; metabolite binding; score 429
PPARD (Peroxisome proliferator-activated receptor delta): listed by MetaLinksDB; metabolite binding; score 411
PPARG (Peroxisome proliferator-activated receptor gamma): listed by MetaLinksDB; metabolite binding; score 504
RARA (Retinoic acid receptor alpha): listed by MetaLinksDB; metabolite binding; score 358
RARB (Retinoic acid receptor beta): listed by MetaLinksDB; metabolite binding; score 358
RARG (Retinoic acid receptor gamma): listed by MetaLinksDB; metabolite binding; score 358
RXRA (Retinoic acid receptor RXR-alpha): listed by MetaLinksDB; metabolite binding; score 407
RXRB (Retinoic acid receptor RXR-beta): listed by MetaLinksDB; metabolite binding; score 407
RXRG (Retinoic acid receptor RXR-gamma): listed by MetaLinksDB; metabolite binding; score 412
SCNN1G (Epithelial sodium channel subunit gamma): listed by MetaLinksDB; metabolite activation; score 936
SLC12A2 (Solute carrier family 12 member 2): listed by MetaLinksDB; metabolite inhibition; score 815
THRA (Thyroid hormone receptor alpha): listed by MetaLinksDB; metabolite binding; score 358
THRB (Thyroid hormone receptor beta): listed by MetaLinksDB; metabolite binding; score 358
VDR (Vitamin D3 receptor): listed by MetaLinksDB; metabolite binding; score 442

Ligand: Aldosterone